Y 27632
Homo sapiens, Comparative Toxicogenomics Database, MeSH C108830

Y 27632 results in decreased expression of mRNA:
- ALCAM, ENG, RELA, RUNX2, SLPI, THY1, TLR4 (PMID 35388712)
- BAD, BIK, CDKN1A, FASLG, SLC31A1, TNFSF10, TP53 (PMID 20878077)
- NR4A3 (PMID 16005304)

Y 27632 results in increased expression of mRNA:
- ABCC2, ATP1B2, BCL2, ERCC1, ERCC5, XPA, XPC, ERCC2 (PMID 20878077)
- CXCL8, FABP4, PPARG (PMID 35388712)
- AKT1 (PMID 17322126)

Y 27632 affects the localization of protein:
- COL17A1, DST, LAMA3 (PMID 14691950)
- NFKB1, RELA (PMID 17322126)
- MYH2 (PMID 16030252)

Y 27632 results in decreased expression of protein:
- CCNA2, CCND3, MKI67, PCNA (PMID 32417439)
- RHOA (PMID 19896475)

Y 27632 results in increased expression of protein:
- CD14, ITGAM (PMID 32417439)
- PCNA (PMID 17322126)
- SLC12A2 (PMID 21474433)
- TP53 (PMID 11839765)

Y 27632 results in decreased activity of protein:
- PKN2, RPS6KA3, RPS6KA5 (PMID 10998351)
- CDH1 (PMID 16030252)
- TNF (PMID 17560598)

Y 27632 results in decreased expression of protein modified form:
- CFL1, LIMK1 (PMID 17138966)
- RB1 (PMID 32417439)

Y 27632 results in increased activity of protein:
- AKT1 (PMID 17322126)

Y 27632 results in decreased phosphorylation of protein:
- MYL7 (PMID 15621049)

Y 27632 results in increased phosphorylation of protein:
- NOS3 (PMID 17322126)

Y 27632 results in increased secretion of protein:
- RS1 (PMID 21738583)

Interactions in context:
- Y 27632 inhibits the reaction [ABCB4 gene mutant form results in increased expression of COL1A1 mRNA] (PMID 30682444)
- Y 27632 inhibits the reaction [ABCB4 gene mutant form results in increased expression of COL1A2 mRNA] (PMID 30682444)
- Y 27632 inhibits the reaction [ABCB4 gene mutant form results in increased expression of COL3A1 mRNA] (PMID 30682444)
- Y 27632 inhibits the reaction [ABCB4 gene mutant form results in increased expression of COL4A1 mRNA] (PMID 30682444)
- Y 27632 inhibits the reaction [ABCB4 gene mutant form results in increased expression of COL5A1 mRNA] (PMID 30682444)
- Y 27632 inhibits the reaction [ABCB4 gene mutant form results in increased expression of COL6A1 mRNA] (PMID 30682444)
- Y 27632 inhibits the reaction [ABCB4 gene mutant form results in increased expression of ELN mRNA] (PMID 30682444)
- Y 27632 inhibits the reaction [ABCB4 gene mutant form results in increased expression of FN1 mRNA] (PMID 30682444)
- Y 27632 inhibits the reaction [ABCB4 gene mutant form results in increased expression of MMP14 mRNA] (PMID 30682444)
- Y 27632 inhibits the reaction [ABCB4 gene mutant form results in increased expression of MMP2 mRNA] (PMID 30682444)
- Y 27632 inhibits the reaction [ABCB4 gene mutant form results in increased expression of PDGFB mRNA] (PMID 30682444)
- Y 27632 inhibits the reaction [ABCB4 gene mutant form results in increased expression of TGFB1 mRNA] (PMID 30682444)
- Y 27632 inhibits the reaction [Oxygen results in increased expression of ACTA2 mRNA] (PMID 23517783)
- Y 27632 inhibits the reaction [Oxygen results in increased expression of ACTA2 protein] (PMID 23517783)
- Y 27632 inhibits the reaction [[8-((4-chlorophenyl)thio)cyclic-3',5'-GMP co-treated with PRKG1 protein] results in increased activity of ARHGEF17 protein] (PMID 23195829)
- Y 27632 inhibits the reaction [Cisplatin results in increased expression of BAD mRNA] (PMID 20878077)
- Y 27632 inhibits the reaction [Cisplatin results in decreased expression of BCL2 mRNA] (PMID 20878077)
- Y 27632 inhibits the reaction [Cisplatin results in increased expression of BIK mRNA] (PMID 20878077)
- Y 27632 inhibits the reaction [Asbestos, Crocidolite results in increased secretion of CASP1 protein modified form] (PMID 24760326)
- Y 27632 inhibits the reaction [Nanotubes, Carbon results in increased secretion of CASP1 protein modified form] (PMID 24760326)
- Y 27632 inhibits the reaction [TNF protein results in increased cleavage of CASP3 protein] (PMID 28743511)
- Y 27632 inhibits the reaction [TNF protein results in increased cleavage of CASP8 protein] (PMID 28743511)
- Y 27632 promotes the reaction [4-amino-2-trifluoromethyl-phenyl retinate results in decreased expression of CCNA2 protein] (PMID 32417439)
- Y 27632 promotes the reaction [4-amino-2-trifluoromethyl-phenyl retinate results in decreased expression of CCND3 protein] (PMID 32417439)
- Y 27632 promotes the reaction [4-amino-2-trifluoromethyl-phenyl retinate results in increased expression of CD14 protein] (PMID 32417439)
- Y 27632 inhibits the reaction [Zearalenone results in decreased expression of CDH1 protein] (PMID 39306225)
- Y 27632 inhibits the reaction [Cisplatin results in increased expression of CDKN1A mRNA] (PMID 20878077)
- Y 27632 results in increased activity of and results in increased phosphorylation of CHUK protein (PMID 17322126)
- Y 27632 inhibits the reaction [Oxygen results in increased expression of COL1A1 mRNA] (PMID 21439370, 23517783)
- Y 27632 inhibits the reaction [Oxygen results in increased expression of COL1A2 mRNA] (PMID 21439370, 23517783)
- Y 27632 inhibits the reaction [Asbestos, Crocidolite results in increased secretion of CTSB protein modified form] (PMID 24760326)
- Y 27632 inhibits the reaction [Nanotubes, Carbon results in increased secretion of CTSB protein modified form] (PMID 24760326)
- Y 27632 inhibits the reaction [CXCL12 protein results in increased phosphorylation of MYL9 protein] (PMID 11751986)
- Y 27632 inhibits the reaction [F2 protein results in increased phosphorylation of MYL9 protein] (PMID 15284075)
- [Y 27632 results in decreased activity of ROCK1 protein] which results in decreased activity of F2 protein (PMID 16675616)
- Y 27632 inhibits the reaction [Cisplatin results in increased expression of FAS mRNA] (PMID 20878077)
- Y 27632 inhibits the reaction [Cisplatin results in increased expression of FASLG mRNA] (PMID 20878077)
- Y 27632 inhibits the reaction [Lipopolysaccharides results in increased expression of ICAM1 protein] (PMID 22226621)
- Y 27632 promotes the reaction [[IFNG protein co-treated with IL1B protein co-treated with TNF protein] results in increased expression of NOS2 mRNA] (PMID 12799187)
- Y 27632 inhibits the reaction [Asbestos, Crocidolite results in increased expression of and results in increased secretion of IL1B protein] (PMID 24760326)
- Y 27632 inhibits the reaction [Nanotubes, Carbon results in increased expression of and results in increased secretion of IL1B protein] (PMID 24760326)
- Y 27632 affects the localization of [ITGA3 protein binds to ITGB1 protein] (PMID 14691950)
- Y 27632 affects the localization of [ITGA6 protein binds to ITGB4 protein] (PMID 14691950)
- Y 27632 promotes the reaction [4-amino-2-trifluoromethyl-phenyl retinate results in increased expression of ITGAM protein] (PMID 32417439)
- Y 27632 inhibits the reaction [Lipopolysaccharides results in increased phosphorylation of MAPK1 protein] (PMID 22226621)
- Y 27632 inhibits the reaction [Lipopolysaccharides results in increased phosphorylation of MAPK14 protein] (PMID 22226621)
- Y 27632 inhibits the reaction [Lipopolysaccharides results in increased phosphorylation of MAPK3 protein] (PMID 22226621)
- Y 27632 promotes the reaction [4-amino-2-trifluoromethyl-phenyl retinate results in decreased expression of MKI67 protein] (PMID 32417439)
- [Y 27632 results in decreased expression of RHOA protein] which results in decreased expression of MMP2 protein (PMID 19896475)
- Y 27632 inhibits the reaction [4-cresol results in increased expression of MMP9 protein] (PMID 30910523)
- Y 27632 inhibits the reaction [Tetradecanoylphorbol Acetate results in increased secretion of MMP9 protein] (PMID 15728660)
- [Y 27632 results in decreased expression of RHOA protein] which results in decreased expression of MMP9 protein (PMID 19896475)
- [Everolimus co-treated with Y 27632] inhibits the reaction [4-cresol results in increased phosphorylation of MTOR protein] (PMID 30910523)
- Y 27632 inhibits the reaction [4-cresol results in increased phosphorylation of MTOR protein] (PMID 30910523)
- Y 27632 inhibits the reaction [Phenylephrine results in increased phosphorylation of MYL7 protein] (PMID 15621049)
- Y 27632 inhibits the reaction [TNF protein results in increased phosphorylation of MYL9 protein] (PMID 15034928)
- Y 27632 inhibits the reaction [Arsenic Trioxide results in increased phosphorylation of and affects the localization of NCF1 protein] (PMID 18424721)
- Y 27632 results in decreased expression of and results in increased phosphorylation of NFKBIA protein (PMID 17322126)
- Mevalonic Acid inhibits the reaction [Y 27632 results in increased phosphorylation of NOS3 protein] (PMID 17322126)
- Mevalonic Acid inhibits the reaction [Y 27632 results in increased expression of PCNA protein] (PMID 17322126)
- Y 27632 promotes the reaction [4-amino-2-trifluoromethyl-phenyl retinate results in decreased expression of PCNA protein] (PMID 32417439)
- Y 27632 promotes the reaction [4-amino-2-trifluoromethyl-phenyl retinate results in decreased expression of RB1 protein modified form] (PMID 32417439)
- Y 27632 inhibits the reaction [Lipopolysaccharides results in increased phosphorylation of RELA protein] (PMID 22226621)
- [Everolimus co-treated with Y 27632] inhibits the reaction [4-cresol results in increased expression of RHOA protein] (PMID 30910523)
- Y 27632 inhibits the reaction [4-cresol results in increased expression of RHOA protein] (PMID 30910523)
- Y 27632 inhibits the reaction [Zearalenone results in increased expression of ROCK1 protein] (PMID 39306225)
- Y 27632 inhibits the reaction [Zearalenone results in increased expression of ROCK2 protein] (PMID 39306225)
- Y 27632 inhibits the reaction [TNF protein affects the localization of and results in increased cleavage of VIM protein] (PMID 28743511)
- Y 27632 inhibits the reaction [TNF protein affects the localization of VIM protein modified form] (PMID 28743511)
- TP53 protein affects the susceptibility to Y 27632 (PMID 20878077)
- TP53 protein promotes the reaction [Y 27632 results in decreased susceptibility to Cisplatin] (PMID 20878077)
- Y 27632 inhibits the reaction [Cisplatin results in increased expression of TP53 mRNA] (PMID 20878077)
- Y 27632 inhibits the reaction [Oxygen deficiency results in increased expression of TRPC1 protein] (PMID 30831131)
- Y 27632 inhibits the reaction [Oxygen deficiency results in increased expression of TRPC6 protein] (PMID 30831131)

Effects on cell and tissue processes:
- Y 27632 results in decreased alkaline phosphatase activity, in Dental Pulp, Stem Cells, Cells, Cultured (PMID 35388712)
- Cycloheximide inhibits the reaction [Y 27632 results in increased apoptotic process], in Umbilical Veins, Endothelial Cells, Cells, Cultured (PMID 11839765)
- Y 27632 inhibits the reaction [Ouabain results in increased apoptotic process], in Umbilical Cord, Endothelial Cells, Cells, Cultured (PMID 20661774)
- Y 27632 inhibits the reaction [TNF protein results in increased apoptotic process], in Human Umbilical Vein Endothelial Cells (PMID 28743511)
- Y 27632 results in increased apoptotic process, in Joint Capsule, Fibroblasts (PMID 18203325)
- Y 27632 results in increased apoptotic process, in Umbilical Veins, Endothelial Cells, Cells, Cultured (PMID 11839765)
- Y 27632 inhibits the reaction [[1-oleoyl-2-acetylglycerol co-treated with Oxygen deficiency] results in increased calcium ion import], in Pulmonary Artery, Myocytes, Smooth Muscle, Cell Line (PMID 30831131)
- Y 27632 inhibits the reaction [[cyclopiazonic acid co-treated with Oxygen deficiency] results in increased calcium ion import], in Pulmonary Artery, Myocytes, Smooth Muscle, Cell Line (PMID 30831131)
- Mevalonic Acid inhibits the reaction [Y 27632 results in increased cell death], in Epithelium, Tumor Cells, Cultured (PMID 17322126)
- Y 27632 results in increased cell death, in Epithelium, Tumor Cells, Cultured (PMID 17322126)
- Y 27632 inhibits the reaction [RHOA protein inhibits the reaction [Folic Acid results in decreased cell migration]], in Human Umbilical Vein Endothelial Cells (PMID 23178654)
- Y 27632 results in increased cell population proliferation, in Dental Pulp, Stem Cells, Cells, Cultured (PMID 35388712)
- Y 27632 results in increased cellular metabolic process, in Dental Pulp, Stem Cells, Cells, Cultured (PMID 35388712)
- Y 27632 inhibits the reaction [Oxygen results in increased collagen biosynthetic process], in Lung, Cell Line (PMID 23517783)
- Mevalonic Acid inhibits the reaction [Y 27632 results in increased DNA biosynthetic process], in Epithelium, Tumor Cells, Cultured (PMID 17322126)
- Y 27632 results in increased DNA biosynthetic process, in Epithelium, Tumor Cells, Cultured (PMID 17322126)
- Y 27632 inhibits the reaction [Arsenic Trioxide results in decreased establishment of mitotic spindle orientation], in HeLa Cells (PMID 22496355)
- Y 27632 results in increased fat cell differentiation, in Dental Pulp, Stem Cells, Cells, Cultured (PMID 35388712)
- Y 27632 inhibits the reaction [platycodin D results in increased negative regulation of dendrite extension], in Melanocytes, Cells, Cultured (PMID 21995379)
- Y 27632 results in increased negative regulation of hepatic stellate cell contraction, in Hepatic Stellate Cells, Cell Line (PMID 30682444, 30783172)
- Y 27632 promotes the reaction [4-amino-2-trifluoromethyl-phenyl retinate results in increased negative regulation of mitotic cell cycle], in Myeloid Progenitor Cells, Cell Line, Tumor (PMID 32417439)
- Y 27632 results in increased negative regulation of mitotic cell cycle, in Myeloid Progenitor Cells, Cell Line, Tumor (PMID 32417439)
- Y 27632 results in increased negative regulation of Rho-dependent protein serine/threonine kinase activity, in HeLa Cells (PMID 22496355)
- Y 27632 results in increased negative regulation of Rho-dependent protein serine/threonine kinase activity, in Myeloid Progenitor Cells, Cell Line, Tumor (PMID 32417439)
- Y 27632 promotes the reaction [CNR1 protein results in increased neuron projection extension], in Neurons, Cell Line, Tumor (PMID 33049367)
- Mevalonic Acid inhibits the reaction [Y 27632 results in increased nitric-oxide synthase activity], in Epithelium, Tumor Cells, Cultured (PMID 17322126)
- Y 27632 results in increased nitric-oxide synthase activity, in Epithelium, Tumor Cells, Cultured (PMID 17322126)
- Mevalonic Acid inhibits the reaction [Y 27632 results in increased nitrite transport], in Epithelium, Tumor Cells, Cultured (PMID 17322126)
- Y 27632 results in increased nitrite transport, in Epithelium, Tumor Cells, Cultured (PMID 17322126)
- Y 27632 results in decreased ossification, in Dental Pulp, Stem Cells, Cells, Cultured (PMID 35388712)
- Y 27632 inhibits the reaction [Asbestos, Crocidolite results in increased positive regulation of cell death], in Monocytes, Cell Line (PMID 24760326)
- Y 27632 inhibits the reaction [Nanotubes, Carbon results in increased positive regulation of cell death], in Monocytes, Cell Line (PMID 24760326)
- Y 27632 inhibits the reaction [Zearalenone results in increased positive regulation of cell migration], in Uterus, Endometrium, Cell Line, Tumor (PMID 39306225)
- [Y 27632 co-treated with BMP4 protein co-treated with [INHBA protein binds to INHBA protein]] results in increased positive regulation of endodermal cell differentiation, in Induced Pluripotent Stem Cells, Embryoid Bodies (PMID 29143419)
- Y 27632 promotes the reaction [4-amino-2-trifluoromethyl-phenyl retinate results in increased positive regulation of monocyte differentiation], in Myeloid Progenitor Cells, Cell Line, Tumor (PMID 32417439)
- Y 27632 results in increased positive regulation of monocyte differentiation, in Myeloid Progenitor Cells, Cell Line, Tumor (PMID 32417439)
- Y 27632 inhibits the reaction [CRP protein affects positive regulation of NF-kappaB transcription factor activity], in Kidney Medulla, Cell Line (PMID 22521605)
- Y 27632 results in decreased Rho-dependent protein serine/threonine kinase activity, in Epithelium, Tumor Cells, Cultured (PMID 17322126)
- Y 27632 inhibits the reaction [Particulate Matter results in increased stress fiber assembly], in Lung, Cell Line, Tumor (PMID 28279687)
- Y 27632 results in decreased tooth mineralization, in Dental Pulp, Stem Cells, Cells, Cultured (PMID 35388712)
- Y 27632 inhibits the reaction [RHOA protein inhibits the reaction [Folic Acid results in decreased tube formation]], in Human Umbilical Vein Endothelial Cells (PMID 23178654)
- [Everolimus co-treated with Y 27632] inhibits the reaction [4-cresol results in increased wound healing, spreading of cells], in Urinary Bladder, Cell Line, Tumor (PMID 30910523)
- Y 27632 inhibits the reaction [4-cresol results in increased wound healing, spreading of cells], in Urinary Bladder, Cell Line, Tumor (PMID 30910523)
